MNXR134112: carboxylesterase

Reaction: alpha-Cyano-(6-methoxy-2-naphthyl)-methanol + (1R)-cis-3-(2,2-Dichlorovinyl)-2,2-dimethylcyclopropane carboxylate = (S)-alpha-Cyano(6-methoxy-2-naphthyl)-methyl-(1R)-cis-3-(2,2-dichlorovinyl)-2,2-dimethylcyclopropane carboxylate + H2O
Not balanced or not checked.
Compounds:
- alpha-Cyano-(6-methoxy-2-naphthyl)-methanol (MNXM162789; sabiorkM:24687), C13H11NO2, charge 0, SMILES COC1=CC=C2C=C(C(O)C#N)C=CC2=C1
- (1R)-cis-3-(2,2-Dichlorovinyl)-2,2-dimethylcyclopropane carboxylate (MNXM163938; sabiorkM:24777)
- (S)-alpha-Cyano(6-methoxy-2-naphthyl)-methyl-(1R)-cis-3-(2,2-dichlorovinyl)-2,2-dimethylcyclopropane carboxylate (MNXM165375; sabiorkM:24717)
- H2O (WATER; mnx:WATER), H2O, charge 0, SMILES [H]O[H]
EC numbers: 3.1.1.1 (carboxylesterase)

The same reaction in each source database:
- SABIO-RK 9917: H2O + (S)-alpha-Cyano(6-methoxy-2-naphthyl)-methyl-(1R)-cis-3-(2,2-dichlorovinyl)-2,2-dimethylcyclopropane carboxylate = (1R)-cis-3-(2,2-Dichlorovinyl)-2,2-dimethylcyclopropane carboxylate + (S)-alpha-Cyano(6-methoxy-2-naphthyl)-methanol
